Ligand: MAGI1
Organism: Homo sapiens
Protein name: Membrane-associated guanylate kinase, WW and PDZ domain-containing protein 1

Receptors in cell-cell communication lists:
ESAM (Endothelial cell-selective adhesion molecule): listed by Cellinker (via LIANA)